An enzyme

## Reaction
  UDP-N-acetyl-alpha-D-glucosamine + estradiol-17alpha 3-D-glucuronoside = UDP + 17alpha-(N-acetyl-D-glucosaminyl)-estradiol 3-D-glucuronoside

## Reactions in KEGG
  UDP-N-acetyl-alpha-D-glucosamine + Estradiol-17alpha 3-D-glucuronoside <=> UDP + 17alpha-(N-Acetyl-D-glucosaminyl)-estradiol 3-D-glucuronoside (R04451)

## Substrates
  UDP-N-acetyl-alpha-D-glucosamine; estradiol-17alpha 3-D-glucuronoside

## Products
  UDP; 17alpha-(N-acetyl-D-glucosaminyl)-estradiol 3-D-glucuronoside

This enzyme is steroid N-acetylglucosaminyltransferase.
EC 2.4.1.39
Class: Transferases > Glycosyltransferases > Hexosyltransferases
Systematic name: UDP-N-acetyl-alpha-D-glucosamine:estradiol-17alpha-3-D-glucuronoside 17alpha-N-acetylglucosaminyltransferase
Also called: hydroxy steroid acetylglucosaminyltransferase; steroid acetylglucosaminyltransferase; uridine diphosphoacetylglucosamine-steroid acetylglucosaminyltransferase

## History
  EC 2.4.1.39 created 1972

## References
  Collins DC et al. Steroid N-acetylglucosaminyl transferase. Localization and some properties of the enzyme in rabbit tissues. J Biol Chem 243:2928-33 (1968) PMID:5660254
